Regulon: SNF5 regulon
Species: Saccharomyces cerevisiae S288c
Database: YEASTRACT+
Systematic name: YBR289W
Product: Snf5p
Targets: 1373 genes: 0 with DNA binding evidence, 1373 with expression evidence, 0 with both
Sign: positive means that the factor raises the gene's expression

Microarray analysis - WT vs TF Deletion (indirect evidence; Reimand 2010, PMID 20385592). Strain BY4741; S288C; R1158. Condition: Standard YPD conditions Dataset ewxtracted from The Longhorn Array Database (LAD). Transcription factor gene deletion. Genes negatively regulated (579):
SEO1, VID24, YSY6, DER1, ERV15, PYC2, OM14, RIB5, MIC12, SDH8, YBR277C, APM3, MAL33, YCL068C, HMLALPHA1, FYV5, PEX34, KTA1, POF1, GLK1, GRX1, YCR001W, MRPL32, YCP4, CIT2,
ADP1, YCR022C, YCR025C, RIM1, PHO87, MATALPHA2, YCR041W, TAH1, ATG15, SSK22, ERS1, ADH7, AAD3, OST4, TIM22, NHP2, ENT1, DMO2, YDL152W, ARF2, RDI1, RPL41B, STF1, EXP1, BUG1,
SNU23, BRE1, YET3, YDL068W, COX9, IDP1, PEX19, UBC9, YDL034W, GPM2, ATP16, TRP1, PST2, ARO3, KRS1, NRG1, OCA6, DOA4, BMH2, TVP15, ALT2, YDR112W, HOM2, SEC1, YDR215C,
ADR1, ADK1, YDR248C, YDR250C, MET32, CHL4, PMP3, ZIP1, TIM11, YDR327W, YPS7, TRP4, KEI1, FRQ1, LSM6, NCB2, SYF1, YDR431W, RPS17B, TSA2, MRPL28, STP1, MZM1, RSM28, VPS3,
API2, SNA2, YDR526C, YEL075C, HPA3, IES6, TIM9, YEL014C, CHO1, MXR1, SAP1, HMF1, GPP2, ARG56, TDA2, VTC1, YER079W, SER3, MET6, IES5, SWI4, SLX8, MAG1, LSM5, SPT2,
RPH1, RAD3, RAD24, YFL051C, LAM5, YPT1, AUA1, WWM1, SMC1, LSB3, MET10, QCR6, YFR035C, CDC26, RSC8, KEG1, BNA6, YFR054C, HXK2, ZIP2, EDC1, BOL2, MIG2, CHC1, COX13,
STR3, YGL182C, CDC43, MET13, YGL109W, MRH4, PYC1, YGL039W, CGR1, PDR1, MPO1, MSP1, ERV1, MTE1, SCM4, YGR051C, DRN1, ASK10, CLB6, CLD1, DAM1, YGR114C, YGR115C, YGR117C, NUP57,
COG2, MEP1, YGR122W, PEX4, RTS3, TIM13, YGR182C, QCR9, CRH1, YGR226C, PHB2, NAS6, MPC3, LSC2, DFP4, ECM34, YHL041W, QCR10, NEM1, ARG4, YHI9, CPR2, TRA1, BIG1, YHR112C,
MPC2, CTR2, FMO1, YHR180W, VTH1, GUT2, RRD1, TPM2, TAO3, HIS5, AIM19, SER33, GPP1, SNL1, MET28, LYS1, QCR8, YJL152W, SNA3, URA2, PHO86, MDV1, PRE3, MPP10, ESS1,
YJR018W, BNA1, RAD26, VPS55, UTR1, ISY1, PTK2, BNA2, YJR079W, EAF6, TMH11, URA8, CPA2, PXP2, YJR115W, JHD2, MET5, THI11, SRY1, CNB1, MCR1, SDH3, YKL123W, HAP4, APE1,
HOT13, YNK1, YKL066W, MDM35, YKL033W-A, ARC19, MET14, VPS1, FPT1, GAP1, NAP1, BET3, MET1, YKR070W, SIS2, AIM29, YKR075C, ECM4, MTD1, PRP16, UBP11, GEX2, AYT1, MMP1, COF1,
PRP19, COX17, SPO75, LOT6, AAT2, RSC58, YLR036C, COX12, TRX1, STU2, EMA19, FCF2, SND2, SPC3, LAM6, SRL2, XDJ1, SUL2, IOC2, AHP1, YLR111W, YLR112W, AVL9, CLF1, ACS2,
RNH203, ASP3-1, ASP3-2, ASP3-3, ASP3-4, MAS1, SEC10, UPS2, TAG1, CRR1, IFH1, BUR2, ECM22, CDC42, YLR235C, VPS34, SSP120, CQD2, LCB5, NEJ1, BOP2, DCS1, PIG1, MCM5, SMD2,
RSO55, PUT7, NNT1, YLR287C, MEC3, YLR294C, YHC1, UBC12, IMH1, YLR311C, PEX30, SPO77, DIC1, YLR349W, ATG33, GRX8, RPS22B, TUB3, YML122C, UFO1, SML1, SPC2, TSA1, YAP1, GLO1,
YPT7, AIM34, UBC7, MSS1, YMR027W, FAR8, RCH1, MIH1, SUB1, ARA2, ARG80, FAR3, AAC1, SAM37, ARG7, SOV1, YKU80, YMR122C, GID8, CVM1, SSO2, SGS1, SPG5, MRPL24, ICY1,
ERG2, CEF1, MRPL44, ORA1, COA6, YMR245W, CUE1, RRN9, LIP1, GLC8, YMR326C, SNZ2, CLA4, POP3, MET2, YNL276C, TOF1, ATX1, ZWF1, LAP3, IES2, YNL208W, RHO5, BNI5, NSG2,
CUZ1, GIM3, YNL115C, NOP15, LEU4, PMS1, TPM1, MSK1, SLM2, BDP1, IDH1, NCE103, LRO1, ZNG1, SOL1, FPK1, PUL3, MED7, HRT1, VPS68, MCH4, RRI2, YOL107W, SDH5, NUF2,
INP54, MET22, ARG1, YOL050C, RRT8, LDS2, YOL046C, PEX15, YOL036W, SMC5, GAS5, MIM1, YOL024W, ESC8, MDM12, TOP1, PHO80, DNL4, BUB3, YOR041C, YOR050C, LPL1, PTC5, YOR105W, EFT1,
MTR10, MSB1, LIP5, BFR1, MRM1, HIS3, YOR203W, AIM41, ODC2, HER1, MCP1, WTM1, ESA1, DGA1, GCD1, YOR282W, RDL1, YOR300W, CPA1, ISW2, YOR318C, HSH49, GNT1, YOR331C, VMA4,
KRE5, PYK2, SOG2, CIR2, ALD4, GDH1, ATP15, KAR9, ACM1, DIP5, YPL261C, YPL251W, ATG41, HUT1, CIN2, ENV7, SSO1, USV1, CET1, PCL8, SAR1, YPL216W, IPL1, PGC1, YPL205C,
CSM4, OXR1, POS5, MF(ALPHA)1, MRN1, SPT14, PET20, PEP4, YPL150W, RPL33A, ODC1, YPL113C, CAR1, DPC25, ATP4, MFM1, GRX5, LEE1, OAZ1, ARL3, YPL035C, ERG10, SKS1, RMI1, ULP1,
IRC15, YPR012W, CMR3, YPR015C, DSS4, RLF2, MCM4, ATP20, CCL1, GLN1, THP3, SEC8, JID1, YPR063C, RPN7, YLH47, RRP9, YPR147C, SGV1, YPR172W, BOL3, YAL045C, CYC3, YAL037W, SNC1,
CYS3, SPO7, FUN14, TFC3, ERP1, BNA4, YBL094C, PRX1, FUI1, PRE7, RIB1, POP8, UGA2, HHF1, IPP1, PDX3, ATP3, RFS1, ALG14, ARG3, EXO70, ICS3, YJL068C, BNA3, MAD2,
YLL017W, HXT12, YPR158W-A, YLR434C

Microarray analysis - WT vs TF Deletion (indirect evidence; Reimand 2010, PMID 20385592). Strain BY4741; S288C; R1158. Condition: Standard YPD conditions Dataset ewxtracted from The Longhorn Array Database (LAD). Transcription factor gene deletion. Genes positively regulated (794):
PHO3, PHO5, FES1, LYS2, TKL2, TEF2, GRS1, CCZ1, MAK5, SUP45, MRPS9, APD1, RIB7, AMN1, TOS1, YBR174C, SWD3, DTR1, RPS6B, SMP1, GDT1, LDH1, NGR1, AAG1, ERT1,
YBR242W, GPX2, RRT2, ENP1, YPT10, TSC10, PPS1, PAF1, SSH1, YBR287W, PHO89, CHA1, YCL046W, RRP7, HIS4, GBP2, STP22, YCR018C-A, PMP1, ELO2, RRP43, RRT12, TUP1, YCR099C, YCR101C,
BRE4, SSB1, YDL228C, RRI1, TRM8, VMA1, YDL172C, YDL158C, MSH5, RPC53, CCT4, YDL129W, YDL124W, RRP42, YDL096C, PMT1, YDL094C, ASM4, SUB2, RPL13A, MDH3, RAD59, LHP1, SIR2, PRM7,
YDL038C, BSC1, PUS9, ARP2, MPS1, YDL023C, GPD1, RPN4, YDL016C, TSC13, NOP1, YDL012C, GRX6, SNQ2, RPL4B, YDR015C, GCV1, YDR029W, MRH1, YDR034C-A, ENA2, HEM12, PST1, IPT1, SED1,
RRP1, RLI1, APC4, VBA4, TRM1, DPB4, KIN1, YDR124W, SAN1, YDR149C, CTH1, GIR2, ENT5, YDR154C, RPA14, HMO1, RSM24, NVJ3, SAS4, CDC1, ATC1, SND1, MSS116, YDR209C, CPP2,
TCP1, UPC2, YDR222W, LYS4, SEC26, YDR239C, AKR1, HEL2, CIA1, YDR274C, INM2, TFB1, HIM1, SWA2, ASP1, MRPL35, UBX5, GPI8, MRX8, YDR340W, HXT7, HXT6, HXT3, BCP1, CDC40,
MOR1, DXO1, VPS74, ARH1, ARO10, ATO3, EFT2, RPB7, ADE8, SIZ1, RRP17, RPN9, YDR433W, MFA1, PRP3, SNF1, PHO8, VPS60, SLD5, PSP1, SPS1, FIT1, YDR544C, SIT1, HAT2,
RPL12A, GLY1, YEL045C, RAD23, SNU13, MNN1, YND1, TIR1, ISC1, GCD11, ARB1, TPA1, FCY2, FCY21, RNR1, ALD5, SSA4, KAP123, SHO1, YER119C-A, YCK3, DSE1, RSP5, LCP5, COM2,
RPS26B, YER138W-A, COX15, FTR1, UBP3, MYG1, PAB1, BRR2, COS4, SWP82, EMP47, RGD2, TUB2, RPL22B, MIL1, RIM15, STE2, BST1, FRS2, MDJ1, CDC4, SAD1, GCN20, UBP6, CDC14,
RPL2A, MRX20, RMD8, PRE4, YFR056C, IRC7, ZRT1, RAI1, YGL239C, ADE57, TAN1, VRG4, NCS6, ROK1, SUA5, ROG1, CEG1, RSM23, RPS2, PRP43, SNF4, TAF6, YGK1, LSG1, USE1,
VPS45, PAN2, LCL3, DBP3, OLE1, TIF4632, OCH1, AGA2, SCW11, PGD1, STT3, PMA1, DPC29, MTL1, THG1, TIM21, YGR035C, ORM1, KSS1, BUD9, RME1, YGR054W, YGR067C, ART5, YGR079W,
RPL11B, PDC6, CLB1, YGR122C-A, PPT1, TPO2, BTN2, SKN1, ENP2, NAT2, CYS4, CHO2, NSR1, YGR160W, TRS65, RBG2, YGR176W, ATF2, PBP1, HGH1, YGR190C, HIP1, SKI6, ELP2, SER2,
YGR210C, ZPR1, TOS2, YHB1, SPG1, YAP1802, ENO1, YGR259C, MES1, RNH70, SCW4, PAU12, RPL8A, GUT1, WSC4, RIM4, MRP4, LAG1, HSE1, TCD1, GPA1, VPS29, YHR020W, THR1, SLT2,
RRM3, ERC1, RRF1, NCP1, INM1, YHK8, FSH1, CUP1-1, CUP1-2, RPP1, PAN5, SSZ1, HTD2, RRP4, TRM5, QNS1, PTC7, YHR078W, SAE3, GAR1, HXT4, HXT1, HXT5, PAL2, SBE22,
CTM1, DMA1, NDT80, FUR1, YHR131C, NSG1, SPL2, ARO9, DSE2, YHR145C, CRP1, SPO12, SOL3, CDC23, MTG2, DBP8, NMD3, ENO2, PFS1, LNP1, UTP9, RIX1, PPX1, RPS4B, YHR214W,
YHR214W-A, PHO12, CSS1, UBP7, CCT2, RPL16A, MET18, QDR2, RPI1, HPM1, DPH1, LYS12, ICE2, KTR7, THS1, RPN2, YIL067C, YRB2, YIL060W, YIL059C, SYG1, AGE2, TED1, BCY1, SSM4,
TIM44, BAR1, TIR3, FAA3, INP51, SGN1, DJP1, DSN1, SQT1, INA22, YVH1, NRE1, OPT1, ACO2, MBB1, SET2, HSP150, CIS3, FAR1, TIF2, LCB3, CCT7, GSH1, RNR2, YJL017W,
CCT3, MAD3, VTC4, NOP9, YJL009W, CCT8, YJL007C, OST1, SUI2, TDH2, YJR015W, ILV3, RBH2, SSC1, TAH11, CCT5, RFC2, LIA1, YJR071W, CDC11, RPS5, YJR124C, VPS70, EFM3, NMD5,
PMT4, RPS4A, HMS2, BAT2, YJR149W, DOA1, DPH2, FAS1, PRS1, SNU114, PIR1, PIR3, YKL153W, GPM1, RMA1, PGM1, HSL1, MTC2, CWP2, CWP1, BUD2, CUE2, DHR2, MUD2, OSI1,
SFK1, PHD1, PTM1, UGP1, TFA1, TCD2, URA6, MAK11, LAC1, RPL14A, BYE1, AUR1, NTR2, GCN3, TRK2, YSR3, TIF1, KTR2, RPF2, PTR2, PCK1, FRE6, RPL8B, YLL037W, GRC3,
SSA2, KNS1, COX19, SOF1, DRS1, NOC3, NSE1, PML1, MEU1, YEH2, PAU23, AFB1, YLR041W, NFG1, PDC1, FRE8, ERG3, YLR076C, EMP70, ALT1, ICT1, YPS1, STM1, CBF5, SAM1,
NCW2, NOP56, YLR202C, FRE1, YEF3, RED1, YLR278C, EXG1, CDC25, NMA1, YLR334C, RPP0, GAS2, KAP95, ILV5, VPS38, ELO3, YLR379W, AFG2, DUS4, UTP21, INA1, URA4, CAR2, RPL6B,
FPR4, LEU3, SST2, MDM1, HMG1, YMD8, YOX1, APT1, OST6, PLB2, PLB1, ERG5, MRPL3, HOF1, MSN2, MCM1, YMR046W-A, FET3, UTP15, LAF1, ASC1, ASI1, ADE17, DLT1, DPI35,
RPL13B, NDE1, RIM13, YMR158C-A, EAR1, DDR48, YMR173W-A, CLN1, PFK2, TRS130, RNH1, RPL20A, ZRC1, HOR7, RSN1, ADE4, YMR304C-A, SCW10, GAS1, NIP1, UPA2, DIA1, EGT2, TOS6, RIM21,
YNL234W, SSB2, SKO1, YGP1, YNL146W, AAH1, DBP2, YNL108C, RPL16B, FKH2, VAC7, MSG5, BCL1, ARK1, LST8, PHO91, YNR021W, AGA1, LYS9, HOL1, ENB1, HPF1, ALR1, YGK3, MDH2,
HRP1, SMF1, ZEO1, YOL106W, WSC3, NDJ1, YPQ1, ADH1, BRX1, MSE1, TOS7, YOL014W, YOL013W-A, PLB3, IZH2, TIR4, TIR2, STD1, NRT1, RKI1, THI72, DED1, NPT1, STE13, PUS7,
CLP1, SEC63, PAC1, MCH5, SFG1, PMT3, TYE7, AMF1, YOR385W, FEX1, ERR2, FEX2, SAM3, SAM4, YPL245W, FAS2, NEW1, FLC1, SVS1, UME1, COX11, RPL5, NOG1, BTS1, HTC1,
SUR1, DIG1, PMA2, SWI1, HST2, YPR002C-A, RPA135, TIF5, ASA1, YPR146C, BDH1, CDC19, SAW1, MAK16, FUN30, EFB1, NUP60, KIN3, YAR064W, PHO11, YBL107W-A, ATP1, YBL096C, ILS1, PRS4,
HEK2, NCL1, FUS3, YBR012C, MNN2, YPK3, RPL4A, YRO2, ORC2, TIP1, BAP2, TAT1, PFF1, YBR075W, ECM33, RPG1, TEC1, MIS1, RPL19A, AAC3, IST2, RFC5, POL30, KHA1, PRY1,
PRY3, UTP18, NUP82, TDH1, NSP1, NUP192, KAR2, HCA4, YKR104W, YAR009C, YCL019W, YDR034C-C, YDR098C-A, YDR170W-A, YDR210C-C, YDR210W-A, YDR316W-A, YDR365W-B, YDR365W-A, LYS20, YER138C, YER137C-A, YER159C-A, YGR038C-A, YGR038C-B,
YAR010C, YGR027W-A, YGR161C-C, YJR027W, YJR028W, YJR026W, YLR035C-A, YLR157C-A, YLR227W-A, YLR256W-A, YLR410W-A, YML040W, YMR045C, YNL284C-A, YNL054W-A, YOL103W-B, YOL103W-A, YOR142W-B, YOR192C-A, YOR343W-B, YOR343W-A, YPL257W-A, YPL257W-B, YPR137C-B, YBL005W-A,
YBR012W-A, YBL101W-A, AAP1, YBR012W-B, YCL020W, YDR261W-A, YDR261W-B, YFL002W-B, YGR161W-A, YGR161W-B, YHR214C-B, YHR214C-C, YJR029W, YML045W-A, YMR046C, YMR050C, YMR051C, YOR192C-B, YPR158W-B
